Increase, Differentiation of fibroblasts
Key event 1456, AOP-Wiki

Level of organisation: Cellular
Upstream events: Activation, Transforming Growth Factor beta pathway
Downstream events: Increase, Collagen accumulation

Part of:
- Latent Transforming Growth Factor beta1 activation leads to pulmonary fibrosis (AOP 241, as key event)